Reaction: H+ + NADPH + dTDP-3-methyl-4-oxo-2,6-dideoxy-L-glucose <-> NADP+ + dTDP-L-mycarose (SABIO-RK)